Antitumor immunotherapy drugs against the senescence-associated secretory phenotype (SASP)
Immunoregulatory mechanisms in the aging microenvironment: Targeting the senescence-associated secretory phenotype for cancer immunotherapy. Haojun Wang, et al. Acta Pharm Sin B. 2025 Sep;15(9). PMC12491696, F6

Antitumor immunotherapy drugs against the senescence-associated secretory phenotype (SASP). Mechanisms of action of senescence inhibitors and senescence modulators. Senomorphics prevent senescent cells from releasing SASP factors such as IL-6, IL-8, and MMP by inhibiting signaling pathways like NF-κB, MAPK, and mTOR. On the other hand, Senolytics induce apoptosis by targeting various senescence cell-associated pathways including Bcl-2 family members and ADCs. Combination immunotherapy can achieve a “one-two punch” therapeutic effect, such as the combination of Ra/Ba SAzyme with anti-PD-L1 checkpoint blockade therapy, where Ra/Ba SAzyme first induces senescence, followed by anti-PD-L1 therapy to clear senescent cells

Candidate Homo sapiens genes, from OCR of the figure and alias matching: MTOR, TNF, MMP3, MMP2
